(+)-didemethylpinoresinol (cpd34409) in ModelSEED biochemistry

formula C18H18O6, charge 0, mass 330.337; SMILES Oc1ccc([C@H]2OC[C@H]3[C@@H]2CO[C@@H]3c2ccc(O)c(O)c2)cc1O; InChIKey OQSOTSIYXPYTRE-YDOWWZDFSA-N

Synonyms: (+)-sesamin dicatechol; 4-[(1S,3aR,4S,6aR)-4-(3,4-dihydroxyphenyl)tetrahydro-1H,3H-furo[3,4-c]furan-1-yl]benzene-1,2-diol; SC-2

MetaCyc CPD-19801; ChEBI 136543

Formed in:
- THF-GLU-N + (+)-demethylpiperitol <=> (+)-didemethylpinoresinol (rxn45079)
- (+)-demethylpiperitol + (6S)-5,6,7,8-tetrahydrofolyl-(gamma-L-Glu)(n) <=> (+)-didemethylpinoresinol + (6R)-5,10-methylenetetrahydrofolyl-(gamma-L-Glu)(n) (rxn53307)